methylparaoxon
Rattus norvegicus, Comparative Toxicogenomics Database, MeSH C008480

Methylparaoxon results in decreased activity of protein:
- Ache (PMID 12478623)
- Bche (PMID 33497710)

Interactions in context:
- CYP2C11 protein results in increased chemical synthesis of methylparaoxon (PMID 22271348)
- CYP3A23-3A1 protein results in increased chemical synthesis of methylparaoxon (PMID 22271348)
- [Calcium results in increased activity of PON1 protein] which results in decreased susceptibility to methylparaoxon (PMID 27132127)
- [Egtazic Acid results in decreased activity of PON1 protein] which results in increased susceptibility to methylparaoxon (PMID 27132127)

Effects on cell and tissue processes:
- methylparaoxon results in decreased carboxylesterase activity, in Liver (PMID 33497710)
- methylparaoxon results in decreased carboxylesterase activity, in Serum (PMID 33497710)
- methylparaoxon inhibits the reaction [Oxotremorine results in increased G protein-coupled acetylcholine receptor signaling pathway], in Heart, Cell-Free System (PMID 11750078)
